Reaction: a [mycoredoxin]-L-cysteine + mycothione = S-mycothiol-L-cysteine residue + mycothiol
Mass and charge balanced.
Compounds:
- a [mycoredoxin]-L-cysteine (MNXM1089786; metacycM:Mycoredoxin-L-cysteine), C3H5NOS*2, charge 0, SMILES [*]N[C@@H](CS)C([*])=O
- mycothione (MNXM732149; chebi:16086), C34H58N4O24S2, charge 0, SMILES CC(=O)N[C@@H](CSSC[C@H](NC(C)=O)C(=O)N[C@H]1[C@@H](O[C@@H]2[C@H](O)[C@H](O)[C@@H](O)[C@H](O)[C@H]2O)O[C@H](CO)[C@@H](O)[C@@H]1O)C(=O)N[C@H]1[C@@H](O[C@@H]2[C@H](O)[C@H](O)[C@@H](O)[C@H](O)[C@H]2O)O[C@H](CO)[C@@H](O)[C@@H]1O
- S-mycothiol-L-cysteine residue (MNXM12307; chebi:138035), C20H33N3O13S2*2, charge 0, SMILES [*]N[C@@H](CSSC[C@H](NC(C)=O)C(=O)N[C@H]1[C@@H](O[C@@H]2[C@H](O)[C@H](O)[C@@H](O)[C@H](O)[C@H]2O)O[C@H](CO)[C@@H](O)[C@@H]1O)C([*])=O
- mycothiol (MNXM726899; chebi:16768), C17H30N2O12S, charge 0, SMILES CC(=O)N[C@@H](CS)C(=O)N[C@H]1[C@@H](O[C@@H]2[C@H](O)[C@H](O)[C@@H](O)[C@H](O)[C@H]2O)O[C@H](CO)[C@@H](O)[C@@H]1O

The same reaction in each source database:
- MetaCyc: a [mycoredoxin] mycothiolyl-S-S-L-cysteine disulfide + mycothiol => a [mycoredoxin]-L-cysteine + mycothione

Names: mycothiol:mycothiol-mycoredoxin disulfide mycothiol transferase

Source identifiers: MetaCyc RXN-11188
MetaNetX MNXR116770
